BioModels BIOMD0000000210: Chickarmane2008 - Stem cell lineage - NANOG GATA-6 switch

Organism: Homo sapiens
Publication: PMID 18941526
Annotated as: GO:0048863, GO:0001830, GO:0042663

Chickarmane2008 - Stem cell lineage - NANOG GATA-6 switch
In this work, a dynamical model of lineage determination based upon a minimal circuit, as discussed in PMID: 17215298 , which contains the Oct4/Sox2/Nanog core as well its interaction with a few other key genes is discussed.
This model is described in the article:
A computational model for understanding stem cell, trophectoderm and endoderm lineage determination.
Chickarmane V, Peterson C
PloS one. 2008, 3(10):e3478
Abstract:
BACKGROUND: Recent studies have associated the transcription factors, Oct4, Sox2 and Nanog as parts of a self-regulating network which is responsible for maintaining embryonic stem cell properties: self renewal and pluripotency. In addition, mutual antagonism between two of these and other master regulators have been shown to regulate lineage determination. In particular, an excess of Cdx2 over Oct4 determines the trophectoderm lineage whereas an excess of Gata-6 over Nanog determines differentiation into the endoderm lineage. Also, under/over-expression studies of the master regulator Oct4 have revealed that some self-renewal/pluripotency as well as differentiation genes are expressed in a biphasic manner with respect to the concentration of Oct4. METHODOLOGY/
PRINCIPAL FINDINGS: We construct a dynamical model of a minimalistic network, extracted from ChIP-on-chip and microarray data as well as literature studies. The model is based upon differential equations and makes two plausible assumptions; activation of Gata-6 by Oct4 and repression of Nanog by an Oct4-Gata-6 heterodimer. With these assumptions, the results of simulations successfully describe the biphasic behavior as well as lineage commitment. The model also predicts that reprogramming the network from a differentiated state, in particular the endoderm state, into a stem cell state, is best achieved by over-expressing Nanog, rather than by suppression of differentiation genes such as Gata-6.
CONCLUSIONS: The computational model provides a mechanistic understanding of how different lineages arise from the dynamics of the underlying regulatory network. It provides a framework to explore strategies of reprogramming a cell from a differentiated state to a stem cell state through directed perturbations. Such an approach is highly relevant to regenerative medicine since it allows for a rapid search over the host of possibilities for reprogramming to a stem cell state.

Compartments: cell (size 1)

Species
- OCT4_Gene: initial 0; fixed; Ensembl ENSG00000204531; UniProt Q01860 POU5F1
- NANOG_Gene: initial 0; fixed; Ensembl ENSG00000176654; UniProt Q8N7R0 NANOGP1
- SOX2_Gene: initial 0; fixed; Ensembl ENSG00000165661; UniProt Q6ZRP7 QSOX2
- GATA6_Gene: initial 0; fixed; Ensembl ENSG00000141448; UniProt Q92908 GATA6
- CDX2_Gene: initial 0; fixed; Ensembl ENSG00000165556; UniProt Q99626 CDX2
- GCNF_Gene: initial 0; fixed; Ensembl ENSG00000148200; UniProt Q15406 NR6A1
- targetGene: initial 0.01; fixed
- degradation: initial 0; fixed
- p53: initial 0; fixed; UniProt P04637 TP53
- A: initial 10; fixed; GO:0042813
- OCT4: initial 0.01; UniProt Q01860 POU5F1
- SOX2: initial 0.01; UniProt Q6ZRP7 QSOX2
- NANOG: initial 0.01; UniProt Q8N7R0 NANOGP1
- GATA6: initial 0.01; UniProt Q92908 GATA6
- CDX2: initial 0.01; UniProt Q99626 CDX2
- GCNF: initial 0.01; UniProt Q15406 NR6A1
- OCT4_SOX2: initial 0.1; UniProt Q6ZRP7 QSOX2; UniProt Q01860 POU5F1
- Protein: initial 0

Reactions
1. R1: OCT4_Gene => OCT4
   modifiers: A (raises the rate), SOX2 (raises the rate), NANOG, CDX2 (lowers the rate), GCNF (lowers the rate)
   rate = (a0 + a1 * A + a2 * OCT4 * SOX2 + a3 * OCT4 * SOX2 * NANOG) / (1 + b0 * A + b1 * OCT4 + b2 * OCT4 * SOX2 + b3 * OCT4 * SOX2 * NANOG + b4 * CDX2 * OCT4 + b5 * GCNF)
   GO:0010467
2. R2: OCT4 => degradation
   rate = gamma1 * OCT4
   GO:0030163
3. R3: SOX2_Gene => SOX2
   modifiers: OCT4 (lowers the rate), NANOG (raises the rate)
   rate = (c0 + c1 * OCT4 * SOX2 + c2 * OCT4 * SOX2 * NANOG) / (1 + d0 * OCT4 + d1 * OCT4 * SOX2 + d2 * OCT4 * SOX2 * NANOG)
   GO:0010467
4. R4: SOX2 => degradation
   rate = gamma2 * SOX2
   GO:0030163
5. R5: NANOG_Gene => NANOG
   modifiers: OCT4_SOX2 (raises the rate), GATA6 (lowers the rate)
   rate = (a1 * OCT4_SOX2 + a2 * OCT4_SOX2 * NANOG) / (1 + b1 * OCT4_SOX2 + b2 * OCT4_SOX2 * NANOG + b3 * OCT4_SOX2 * GATA6)
   GO:0010467
6. R6: NANOG => degradation
   rate = gamman * NANOG
   GO:0030163
7. R7: CDX2_Gene => CDX2
   modifier: OCT4 (lowers the rate)
   rate = (g0 + g1 * CDX2) / (1 + h0 * CDX2 + h1 * CDX2 * OCT4)
   GO:0010467
8. R8: CDX2 => degradation
   rate = gamma4 * CDX2
   GO:0030163
9. R9: GCNF_Gene => GCNF
   modifiers: CDX2 (raises the rate), GATA6 (raises the rate)
   rate = (i0 + i1 * CDX2 + i2 * GATA6) / (1 + j0 * CDX2 + j1 * GATA6)
   GO:0010467
10. R10: GCNF => degradation
   rate = gamma5 * GCNF
   GO:0030163
11. R11: GATA6_Gene => GATA6
   modifiers: OCT4_SOX2 (raises the rate), NANOG (lowers the rate)
   rate = (c1 * OCT4_SOX2 + c2 * GATA6) / (1 + d1 * OCT4_SOX2 + d2 * GATA6 + d3 * NANOG)
   GO:0010467
12. R12: GATA6 => degradation
   rate = gammag * GATA6
   GO:0030163

Parameters
a0 = 0.001; a1 = 0.02; a2 = 0.0125; a3 = 0.025; b0 = 1; b1 = 0.02; b2 = 0.0125; b3 = 0.03; b4 = 10; b5 = 10; gamma1 = 0.1; c0 = 0.001
c1 = 0.05; c2 = 0.0125; d0 = 0.001; d1 = 0.05; d2 = 0.0125; d3 = 0.05; gamma2 = 0.1; e0 = 0.001; e1 = 0.1; e2 = 0.1; f0 = 0.001; f1 = 0.1
f2 = 0.1; f3 = 10; gamma3 = 0.1; g0 = 0.001; g1 = 2; h0 = 2; h1 = 5; gamma4 = 0.1; i0 = 0.001; i1 = 0.1; i2 = 0.1; j0 = 0.1
j1 = 0.1; gamma5 = 0.1; p0 = 0.1; p1 = 1; p2 = 0.00025; q0 = 1; q1 = 0.00025; q2 = 15; gammag = 0.01; gamman = 0.01